NR1H3 (nuclear receptor subfamily 1 group H member 3)
Homo sapiens, OmniPath curated transcription factor targets

Targets, with the resources that list them (9):
- ABCA1 (ATP binding cassette subfamily A member 1): CollecTRI, DoRothEA, ExTRI, GEREDB, GOA, HOCOMOCO, KEGG, NTNU.Curated, ReMap, TFactS, TRRUST; PMID 10858438, 11264984, 11287605, 11641412, 11788472, 12032171, 12198243, 14764426 and 37 more
- ABCG1 (ATP binding cassette subfamily G member 1): CollecTRI, DoRothEA, DoRothEA-A, ExTRI, GEREDB, GOA, HOCOMOCO, HTRI, HTRIdb, NTNU.Curated, ReMap, TFactS, TRRUST; PMID 11149950, 11500512, 12198243, 14726413, 15292368, 15949682, 16141411, 16680026 and 15 more
- ABCG4 (ATP binding cassette subfamily G member 4): CollecTRI, DoRothEA, ExTRI, TRRUST; PMID 16141411, 16254209
- AKR1C4 (aldo-keto reductase family 1 member C4): CollecTRI, DoRothEA, ExTRI, HOCOMOCO, HTRI, HTRIdb; PMID 18024509
- BHLHE40 (basic helix-loop-helix family member e40): CollecTRI, DoRothEA, ExTRI, SIGNOR, TFactS, TRRUST; PMID 19032342
- CETP (cholesteryl ester transfer protein): ARACNe-GTEx, CollecTRI, DoRothEA, ExTRI, GEREDB, TRRUST; PMID 10683381, 12470296, 18562803, 20494359
- CPAP (centrosome assembly and centriole elongation protein): KEGG
- FABP2 (fatty acid binding protein 2): CollecTRI, DoRothEA, HTRI, HTRIdb; PMID 17396233
- HEATR6 (HEAT repeat containing 6): KEGG
